pappa2 (ZFIN:ZDB-GENE-070912-525)
Organism: Danio rerio
Type: Gene Ontology causal activity model

Annotated activities:
- pappa2 acts causally upstream of or within cartilage development [PMID 25236600]
- pappa2 acts causally upstream of or within angiogenesis [PMID 25236600]
- pappa2 acts causally upstream of or within regulation of Notch signaling pathway [PMID 25236600]
- pappa2 acts causally upstream of or within notochord development [PMID 25236600]
- pappa2 has peptidase activity [PMID 25236600]